# OAP-1-OSP/claudin-11-ITGB1 complex

Organism: Mus musculus
Source: CORUM
Cell line: brain and oligodendrocyte homogenates
Purification: anti bait coimmunoprecipitation; confocal microscopy
Reference: PMID 11309411

Surface biotinylation and immunoelectron microscopy demonstrated the presence of OSP/claudin-11 and OAP-1 (Tspan3) on the oligodendrocyte membrane surface, but it is still not clear whether OSP/claudin-11 complexes with OAP-1 and \u00df1 integrin at TJs.

Subunits (3):
- Itgb1 (integrin beta 1 (fibronectin receptor beta)): Integrin beta-1
- Tspan3 (tetraspanin 3): Tetraspanin-3
- Cldn11 (claudin 11): Claudin-11 

Functions: cell migration; neuron differentiation; nervous system development; central nervous system development; plasma membrane; glial cell migration; myelination
